Organism: Homo sapiens
Source: CellTypist, cell subtype

Members (11):
1. CD7, CD99, FXYD2, GALNT2, HES1, IGLL1, MFAP4, MZB1, PDLIM1, PTCRA, SELL

Category: Double-negative thymocytes